MNXR196368: S-adenosyl-L-methionine:anthranilate O-methyltransferase

Reaction: S-adenosyl-L-homocysteine + O-methyl anthranilate = S-adenosyl-L-methionine + anthranilate
Mass and charge balanced.
Compounds:
- S-adenosyl-L-homocysteine (MNXM1102167; chebi:57856), C14H20N6O5S, charge 0, SMILES NC1=NC=NC2=C1N=CN2[C@@H]1O[C@H](CSCC[C@H]([NH3+])C(=O)[O-])[C@@H](O)[C@H]1O
- O-methyl anthranilate (MNXM127933; chebi:73244), C8H9NO2, charge 0, SMILES COC(=O)C1=CC=CC=C1N
- S-adenosyl-L-methionine (MNXM1363767; chebi:59789), C15H23N6O5S, charge 1, SMILES C[S+](CC[C@H]([NH3+])C(=O)[O-])C[C@H]1O[C@@H](N2C=NC3=C2N=CN=C3N)[C@H](O)[C@@H]1O
- anthranilate (MNXM188; chebi:16567), C7H6NO2, charge -1, SMILES NC1=C(C(=O)[O-])C=CC=C1
EC numbers: 2.1.1.277 (anthranilate O-methyltransferase)

The same reaction in each source database:
- KEGG R10451 (S-adenosyl-L-methionine:anthranilate O-methyltransferase): S-Adenosyl-L-methionine + Anthranilate <=> S-Adenosyl-L-homocysteine + O-Methyl anthranilate
- MetaCyc RXN-14453: S-adenosyl-L-methionine + anthranilate => O-methyl anthranilate + S-adenosyl-L-homocysteine
- Rhea 36103: anthranilate + S-adenosyl-L-methionine = O-methyl anthranilate + S-adenosyl-L-homocysteine
- ModelSEED rxn40246 (S-adenosyl-L-methionine:anthranilate O-methyltransferase): S-Adenosyl-L-methionine + Anthranilate = S-Adenosyl-homocysteine + O-Methyl anthranilate
